GLABRA2 Regulates Actin Bundling Protein VILLIN1 in Root Hair Growth in Response to Osmotic Stress
GLABRA2 Regulates Actin Bundling Protein VILLIN1 in Root Hair Growth in Response to Osmotic Stress. Xianling Wang, et al. Plant Physiol. 2020 Sep;184(1):176-193. PMC7479883, F11

Working model of GL2 and VLN in root hair growth and in response to osmotic stress in Arabidopsis. Arrows represent positive regulation and barred ends indicate inhibitory action. GL2 directly suppresses RSL2, LRL1, and LRL2 (), and VLN4 organizes longer actin filaments in the shank and shorter actin filaments in the subapex and apex in the fast-growing phase to promote root hair growth rate (). Our results indicate that GL2 directly actives VLN1 transcription to promote actin filament bundling in the subapex and apex in the terminating-growth and fully grown phases, which inhibits root hair fast growth (shown in the dashed box). Osmotic stress blocks the GL2-VLN1 pathway, leading to significantly longer root hairs in Arabidopsis.
